3-hydroxy-L-homotyrosine (cpd33855) in ModelSEED biochemistry

formula C10H13NO4, charge 0, mass 211.217; SMILES [NH3+][C@H](C(=O)[O-])[C@@H](O)Cc1ccc(O)cc1; InChIKey IRLFMJGPFKJRHJ-IUCAKERBSA-N

MetaCyc CPD-17730

Formed in:
- O2 + 2-Oxoglutarate + L-Homotyrosine => CO2 + Succinate + 3-hydroxy-L-homotyrosine (rxn42093)
Consumed in:
- ATP + 3-hydroxy-L-homotyrosine + CPD-17743 <=> ADP + Phosphate + H+ + CPD-17744 (rxn41539)